Transport, inner membrane in Cereibacter sphaeroides (part 2 of 2)
Subsystem of Imam2013 - Metabolic network in Rhodobacter sphaeroides (iRsp1140) (BioModels MODEL1304240000), a genome-scale metabolic model of Cereibacter sphaeroides. It holds 231 reactions and 278 genes.

120. 5'-Methylthioadenosine  via proton symport
   5'-Methylthioadenosine [periplasm] + H [periplasm] ⇌ 5'-Methylthioadenosine [cytosol] + H [cytosol]
   Genes: ?

121. Glycolaldehyde  via proton symport
   Glycolaldehyde [periplasm] + H [periplasm] ⇌ Glycolaldehyde [cytosol] + H [cytosol]
   Genes: ?

122. Methanethiol  via proton symport
   Methanethiol [periplasm] + H [periplasm] ⇌ Methanethiol [cytosol] + H [cytosol]
   Genes: ?

123. meso-Tartaric acid  via proton symport
   meso-Tartaricacid [periplasm] + H [periplasm] ⇌ meso-Tartaricacid [cytosol] + H [cytosol]
   Genes: ?

124. 4-Coumarate  via proton symport
   4-Coumarate [periplasm] + H [periplasm] ⇌ 4-Coumarate [cytosol] + H [cytosol]
   Genes: ?

125. Selenide  via proton symport
   Selenide [periplasm] + H [periplasm] ⇌ Selenide [cytosol] + H [cytosol]
   Genes: ?

126. 5-Methylcytosine  via proton symport
   5-Methylcytosine [periplasm] + H [periplasm] ⇌ 5-Methylcytosine [cytosol] + H [cytosol]
   Genes: ?

127. Aminoacetaldehyde  via proton symport
   Aminoacetaldehyde [periplasm] + H [periplasm] ⇌ Aminoacetaldehyde [cytosol] + H [cytosol]
   Genes: ?

128. Ethanolamine  via proton symport
   Ethanolamine [periplasm] + H [periplasm] ⇌ Ethanolamine [cytosol] + H [cytosol]
   Genes: ?

129. ABC Dethiobiotin transporter
   ATP [cytosol] + H2O [cytosol] + Dethiobiotin [periplasm] → ADP [cytosol] + H [cytosol] + Orthophosphate [cytosol] + Dethiobiotin [cytosol]
   Genes: ?

130. 5'-Deoxyadenosine  via proton symport
   5'-Deoxyadenosine [periplasm] + H [periplasm] ⇌ 5'-Deoxyadenosine [cytosol] + H [cytosol]
   Genes: ?

131. 3-Sulfopyruvate  via proton symport
   3-Sulfopyruvate [periplasm] + H [periplasm] ⇌ 3-Sulfopyruvate [cytosol] + H [cytosol]
   Genes: ?

132. 4-Aminobutyraldehyde  via proton symport
   4-Aminobutyraldehyde [periplasm] + H [periplasm] ⇌ 4-Aminobutyraldehyde [cytosol] + H [cytosol]
   Genes: ?

133. ABC D-Proline transporter
   ATP [cytosol] + H2O [cytosol] + D-Proline [periplasm] → ADP [cytosol] + H [cytosol] + Orthophosphate [cytosol] + D-Proline [cytosol]
   Genes: ?

134. 3'-UMP transport via proton symport
   3'-UMP [periplasm] + H [periplasm] ⇌ 3'-UMP [cytosol] + H [cytosol]
   Genes: ?

135. 3'-GMP transport via proton symport
   3'-GMP [periplasm] + H [periplasm] ⇌ 3'-GMP [cytosol] + H [cytosol]
   Genes: ?

136. 3'-CMP transport via proton symport
   3'-CMP [periplasm] + H [periplasm] ⇌ 3'-CMP [cytosol] + H [cytosol]
   Genes: ?

137. Sulfite  via proton symport
   Sulfite [periplasm] + H [periplasm] → Sulfite [cytosol] + H [cytosol]
   Genes: ?

138. 2-Hydroxybutanoic acid transport via proton symport
   2-Hydroxybutanoic acid [periplasm] + H [periplasm] ⇌ 2-Hydroxybutanoic acid [cytosol] + H [cytosol]
   Genes: ?

139. 2-Methylmaleate transport via proton symport
   2-Methylmaleate [periplasm] + H [periplasm] ⇌ 2-Methylmaleate [cytosol] + H [cytosol]
   Genes: ?

140. (S,S)-Tartaric acid transport via proton symport
   (S,S)-Tartaric acid [periplasm] + H [periplasm] ⇌ (S,S)-Tartaric acid [cytosol] + H [cytosol]
   Genes: ?

141. 3-Oxalomalate transport via proton symport
   3-Oxalomalate [periplasm] + H [periplasm] ⇌ 3-Oxalomalate [cytosol] + H [cytosol]
   Genes: ?

142. Palatinose transport via proton symport
   Palatinose [periplasm] + H [periplasm] ⇌ Palatinose [cytosol] + H [cytosol]
   Genes: ?

143. (R,R)-Tartaric acid transport via proton symport
   (R,R)-Tartaric acid [periplasm] + H [periplasm] ⇌ (R,R)-Tartaricacid [cytosol] + H [cytosol]
   Genes: ?

144. (S)-2-Methylmalate transport via proton symport
   Citramalate [periplasm] + H [periplasm] ⇌ Citramalate [cytosol] + H [cytosol]
   Genes: ?

145. Dextrin transport via proton symport
   Dextrin [periplasm] + H [periplasm] ⇌ Dextrin [cytosol] + H [cytosol]
   Genes: ?

146. 4-Hydroxyphenylacetate transport via proton symport
   4-Hydroxyphenylacetate [periplasm] + H [periplasm] ⇌ 4-Hydroxyphenylacetate [cytosol] + H [cytosol]
   Genes: ?

147. Tyramine transport via proton symport
   Tyramine [periplasm] + H [periplasm] ⇌ Tyramine [cytosol] + H [cytosol]
   Genes: ?

148. Acetoin transport via proton symport
   Acetoin [periplasm] + H [periplasm] ⇌ Acetoin [cytosol] + H [cytosol]
   Genes: ?

149. 5-Aminopentanoate transport via proton symport
   5-Aminopentanoate [periplasm] + H [periplasm] ⇌ 5-Aminopentanoate [cytosol] + H [cytosol]
   Genes: ?

150. Malonate transport via proton symport
   Malonate [periplasm] + H [periplasm] ⇌ Malonate [cytosol] + H [cytosol]
   Genes: ?

151. 4-Aminobutanoate transport via proton symport
   4-Aminobutanoate [periplasm] + H [periplasm] ⇌ 4-Aminobutanoate [cytosol] + H [cytosol]
   Genes: ?

152. D-Galacturonate transport via proton symport
   D-Galacturonate [periplasm] + H [periplasm] ⇌ D-Galacturonate [cytosol] + H [cytosol]
   Genes: ?

153. Uridine ABC transporter
   ATP [cytosol] + H2O [cytosol] + Uridine [periplasm] → ADP [cytosol] + H [cytosol] + Orthophosphate [cytosol] + Uridine [cytosol]
   Genes: RSP_2208 and RSP_2209 and RSP_2210 and RSP_2211

154. Inosine transport via proton symport
   Inosine [periplasm] + H [periplasm] ⇌ Inosine [cytosol] + H [cytosol]
   Genes: ?

155. Thymidine transport via proton symport
   Thymidine [periplasm] + H [periplasm] ⇌ Thymidine [cytosol] + H [cytosol]
   Genes: ?

156. Butanoic acid transport via proton symport
   Butanoic acid [periplasm] + H [periplasm] ⇌ Butanoic acid [cytosol] + H [cytosol]
   Genes: ?

157. Acetoacetate transport via proton symport
   Acetoacetate [periplasm] + H [periplasm] ⇌ Acetoacetate [cytosol] + H [cytosol]
   Genes: ?

158. ?-Hydroxy Butyric Acid transport via proton symport
   β-Hydroxy Butyric Acid [periplasm] + H [periplasm] ⇌ β-Hydroxy Butyric Acid [cytosol] + H [cytosol]
   Genes: ?

159. 5-Dehydro-D-gluconate transport via proton symport
   5-Dehydro-D-gluconate [periplasm] + H [periplasm] ⇌ 5-Dehydro-D-gluconate [cytosol] + H [cytosol]
   Genes: ?

160. D-Galactonolactone transport via proton symport
   D-Galactonolactone [periplasm] + H [periplasm] ⇌ D-Galactonolactone [cytosol] + H [cytosol]
   Genes: ?

161. ABC Glycyl-L-Proline transporter
   ATP [cytosol] + H2O [cytosol] + Glycyl-L-Proline [periplasm] → ADP [cytosol] + H [cytosol] + Orthophosphate [cytosol] + Glycyl-L-Proline [cytosol]
   Genes: (RSP_0804 and RSP_0805 and RSP_0806 and RSP_0807) or (RSP_0803 and RSP_0805 and RSP_0806 and RSP_0807) or (RSP_1451 and RSP_1452 and RSP_1453 and RSP_1454) or (RSP_3524 and RSP_3523 and RSP_3522 and RSP_3520) or (RSP_3525 and RSP_3523 and RSP_3522 and RSP_3520) or (RSP_3248 and RSP_3249 and RSP_3250 and RSP_3251) or (RSP_3255 and RSP_3257 and RSP_3258 and RSP_3252) or (RSP_0704 and RSP_0703 and RSP_0702 and RSP_0701) or (RSP_3231 and RSP_3232 and RSP_3235 and RSP_3236) or (RSP_3231 and RSP_3232 and RSP_3235 and RSP_3235) or (RSP_2702 and RSP_2700 and RSP_2701 and RSP_2703)

162. ABC L-Alanyl-Glycine transporter
   ATP [cytosol] + H2O [cytosol] + L-Alanyl-Glycine [periplasm] → ADP [cytosol] + H [cytosol] + Orthophosphate [cytosol] + L-Alanyl-Glycine [cytosol]
   Genes: (RSP_0804 and RSP_0805 and RSP_0806 and RSP_0807) or (RSP_0803 and RSP_0805 and RSP_0806 and RSP_0807) or (RSP_1451 and RSP_1452 and RSP_1453 and RSP_1454) or (RSP_3524 and RSP_3523 and RSP_3522 and RSP_3520) or (RSP_3525 and RSP_3523 and RSP_3522 and RSP_3520) or (RSP_3248 and RSP_3249 and RSP_3250 and RSP_3251) or (RSP_3255 and RSP_3257 and RSP_3258 and RSP_3252) or (RSP_0704 and RSP_0703 and RSP_0702 and RSP_0701) or (RSP_3231 and RSP_3232 and RSP_3235 and RSP_3236) or (RSP_3231 and RSP_3232 and RSP_3235 and RSP_3235) or (RSP_2702 and RSP_2700 and RSP_2701 and RSP_2703)

163. ABC Glycyl-L-Aspartic Acid transporter
   ATP [cytosol] + H2O [cytosol] + Glycyl-L-Aspartic Acid [periplasm] → ADP [cytosol] + H [cytosol] + Orthophosphate [cytosol] + Glycyl-L-Aspartic Acid [cytosol]
   Genes: (RSP_0804 and RSP_0805 and RSP_0806 and RSP_0807) or (RSP_0803 and RSP_0805 and RSP_0806 and RSP_0807) or (RSP_1451 and RSP_1452 and RSP_1453 and RSP_1454) or (RSP_3524 and RSP_3523 and RSP_3522 and RSP_3520) or (RSP_3525 and RSP_3523 and RSP_3522 and RSP_3520) or (RSP_3248 and RSP_3249 and RSP_3250 and RSP_3251) or (RSP_3255 and RSP_3257 and RSP_3258 and RSP_3252) or (RSP_0704 and RSP_0703 and RSP_0702 and RSP_0701) or (RSP_3231 and RSP_3232 and RSP_3235 and RSP_3236) or (RSP_3231 and RSP_3232 and RSP_3235 and RSP_3235) or (RSP_2702 and RSP_2700 and RSP_2701 and RSP_2703)

164. ABC Succinamic Acid transporter
   ATP [cytosol] + H2O [cytosol] + Succinamic Acid [periplasm] → ADP [cytosol] + H [cytosol] + Orthophosphate [cytosol] + Succinamic Acid [cytosol]
   Genes: ?

165. ABC L-Alaninamide transporter
   ATP [cytosol] + H2O [cytosol] + L-Alaninamide [periplasm] → ADP [cytosol] + H [cytosol] + Orthophosphate [cytosol] + L-Alaninamide [cytosol]
   Genes: ?

166. Urate transport via proton symport
   Urate [periplasm] + H [periplasm] ⇌ Urate [cytosol] + H [cytosol]
   Genes: ?

167. Xanthosine transport via proton symport
   Xanthosine [periplasm] + H [periplasm] ⇌ Xanthosine [cytosol] + H [cytosol]
   Genes: ?

168. Guanosine transport via proton symport
   Guanosine [periplasm] + H [periplasm] ⇌ Guanosine [cytosol] + H [cytosol]
   Genes: ?

169. Cytidine transport via proton symport
   Cytidine [periplasm] + H [periplasm] ⇌ Cytidine [cytosol] + H [cytosol]
   Genes: ?

170. N-Acetyl-D-glucosamine transport via proton symport
   N-Acetyl-D-glucosamine [periplasm] + H [periplasm] ⇌ N-Acetyl-D-glucosamine [cytosol] + H [cytosol]
   Genes: ?

171. Agmatine transport via proton symport
   Agmatine [periplasm] + H [periplasm] ⇌ Agmatine [cytosol] + H [cytosol]
   Genes: ?

172. L-Citrulline transport via proton symport
   L-Citrulline [periplasm] + H [periplasm] ⇌ L-Citrulline [cytosol] + H [cytosol]
   Genes: ?

173. D-Glutamate transport via proton symport
   D-Glutamate [periplasm] + H [periplasm] ⇌ D-Glutamate [cytosol] + H [cytosol]
   Genes: ?

174. L-Tyrosine transport via proton symport
   L-Tyrosine [periplasm] + H [periplasm] ⇌ L-Tyrosine [cytosol] + H [cytosol]
   Genes: ?

175. ABC Met-Ala transporter
   ATP [cytosol] + H2O [cytosol] + Met-Ala [periplasm] → ADP [cytosol] + H [cytosol] + Orthophosphate [cytosol] + Met-Ala [cytosol]
   Genes: (RSP_0804 and RSP_0805 and RSP_0806 and RSP_0807) or (RSP_0803 and RSP_0805 and RSP_0806 and RSP_0807) or (RSP_1451 and RSP_1452 and RSP_1453 and RSP_1454) or (RSP_3524 and RSP_3523 and RSP_3522 and RSP_3520) or (RSP_3525 and RSP_3523 and RSP_3522 and RSP_3520) or (RSP_3248 and RSP_3249 and RSP_3250 and RSP_3251) or (RSP_3255 and RSP_3257 and RSP_3258 and RSP_3252) or (RSP_0704 and RSP_0703 and RSP_0702 and RSP_0701) or (RSP_3231 and RSP_3232 and RSP_3235 and RSP_3236) or (RSP_3231 and RSP_3232 and RSP_3235 and RSP_3235) or (RSP_2702 and RSP_2700 and RSP_2701 and RSP_2703)

176. ABC Gly-Met transporter
   ATP [cytosol] + H2O [cytosol] + Gly-Met [periplasm] → ADP [cytosol] + H [cytosol] + Orthophosphate [cytosol] + Gly-Met [cytosol]
   Genes: (RSP_0804 and RSP_0805 and RSP_0806 and RSP_0807) or (RSP_0803 and RSP_0805 and RSP_0806 and RSP_0807) or (RSP_1451 and RSP_1452 and RSP_1453 and RSP_1454) or (RSP_3524 and RSP_3523 and RSP_3522 and RSP_3520) or (RSP_3525 and RSP_3523 and RSP_3522 and RSP_3520) or (RSP_3248 and RSP_3249 and RSP_3250 and RSP_3251) or (RSP_3255 and RSP_3257 and RSP_3258 and RSP_3252) or (RSP_0704 and RSP_0703 and RSP_0702 and RSP_0701) or (RSP_3231 and RSP_3232 and RSP_3235 and RSP_3236) or (RSP_3231 and RSP_3232 and RSP_3235 and RSP_3235) or (RSP_2702 and RSP_2700 and RSP_2701 and RSP_2703)

177. ABC Gly-Glu transporter
   ATP [cytosol] + H2O [cytosol] + Gly-Glu [periplasm] → ADP [cytosol] + H [cytosol] + Orthophosphate [cytosol] + Gly-Glu [cytosol]
   Genes: (RSP_0804 and RSP_0805 and RSP_0806 and RSP_0807) or (RSP_0803 and RSP_0805 and RSP_0806 and RSP_0807) or (RSP_1451 and RSP_1452 and RSP_1453 and RSP_1454) or (RSP_3524 and RSP_3523 and RSP_3522 and RSP_3520) or (RSP_3525 and RSP_3523 and RSP_3522 and RSP_3520) or (RSP_3248 and RSP_3249 and RSP_3250 and RSP_3251) or (RSP_3255 and RSP_3257 and RSP_3258 and RSP_3252) or (RSP_0704 and RSP_0703 and RSP_0702 and RSP_0701) or (RSP_3231 and RSP_3232 and RSP_3235 and RSP_3236) or (RSP_3231 and RSP_3232 and RSP_3235 and RSP_3235) or (RSP_2702 and RSP_2700 and RSP_2701 and RSP_2703)

178. ABC Gly-Gln transporter
   ATP [cytosol] + H2O [cytosol] + Gly-Gln [periplasm] → ADP [cytosol] + H [cytosol] + Orthophosphate [cytosol] + Gly-Gln [cytosol]
   Genes: (RSP_0804 and RSP_0805 and RSP_0806 and RSP_0807) or (RSP_0803 and RSP_0805 and RSP_0806 and RSP_0807) or (RSP_1451 and RSP_1452 and RSP_1453 and RSP_1454) or (RSP_3524 and RSP_3523 and RSP_3522 and RSP_3520) or (RSP_3525 and RSP_3523 and RSP_3522 and RSP_3520) or (RSP_3248 and RSP_3249 and RSP_3250 and RSP_3251) or (RSP_3255 and RSP_3257 and RSP_3258 and RSP_3252) or (RSP_0704 and RSP_0703 and RSP_0702 and RSP_0701) or (RSP_3231 and RSP_3232 and RSP_3235 and RSP_3236) or (RSP_3231 and RSP_3232 and RSP_3235 and RSP_3235) or (RSP_2702 and RSP_2700 and RSP_2701 and RSP_2703)

179. ABC Gly-Asn transporter
   ATP [cytosol] + H2O [cytosol] + Gly-Asn [periplasm] → ADP [cytosol] + H [cytosol] + Orthophosphate [cytosol] + Gly-Asn [cytosol]
   Genes: (RSP_0804 and RSP_0805 and RSP_0806 and RSP_0807) or (RSP_0803 and RSP_0805 and RSP_0806 and RSP_0807) or (RSP_1451 and RSP_1452 and RSP_1453 and RSP_1454) or (RSP_3524 and RSP_3523 and RSP_3522 and RSP_3520) or (RSP_3525 and RSP_3523 and RSP_3522 and RSP_3520) or (RSP_3248 and RSP_3249 and RSP_3250 and RSP_3251) or (RSP_3255 and RSP_3257 and RSP_3258 and RSP_3252) or (RSP_0704 and RSP_0703 and RSP_0702 and RSP_0701) or (RSP_3231 and RSP_3232 and RSP_3235 and RSP_3236) or (RSP_3231 and RSP_3232 and RSP_3235 and RSP_3235) or (RSP_2702 and RSP_2700 and RSP_2701 and RSP_2703)

180. ABC Ala-Thr transporter
   ATP [cytosol] + H2O [cytosol] + Ala-Thr [periplasm] → ADP [cytosol] + H [cytosol] + Orthophosphate [cytosol] + Ala-Thr [cytosol]
   Genes: (RSP_0804 and RSP_0805 and RSP_0806 and RSP_0807) or (RSP_0803 and RSP_0805 and RSP_0806 and RSP_0807) or (RSP_1451 and RSP_1452 and RSP_1453 and RSP_1454) or (RSP_3524 and RSP_3523 and RSP_3522 and RSP_3520) or (RSP_3525 and RSP_3523 and RSP_3522 and RSP_3520) or (RSP_3248 and RSP_3249 and RSP_3250 and RSP_3251) or (RSP_3255 and RSP_3257 and RSP_3258 and RSP_3252) or (RSP_0704 and RSP_0703 and RSP_0702 and RSP_0701) or (RSP_3231 and RSP_3232 and RSP_3235 and RSP_3236) or (RSP_3231 and RSP_3232 and RSP_3235 and RSP_3235) or (RSP_2702 and RSP_2700 and RSP_2701 and RSP_2703)

181. ABC Ala-Leu transporter
   ATP [cytosol] + H2O [cytosol] + Ala-Leu [periplasm] → ADP [cytosol] + H [cytosol] + Orthophosphate [cytosol] + Ala-Leu [cytosol]
   Genes: (RSP_0804 and RSP_0805 and RSP_0806 and RSP_0807) or (RSP_0803 and RSP_0805 and RSP_0806 and RSP_0807) or (RSP_1451 and RSP_1452 and RSP_1453 and RSP_1454) or (RSP_3524 and RSP_3523 and RSP_3522 and RSP_3520) or (RSP_3525 and RSP_3523 and RSP_3522 and RSP_3520) or (RSP_3248 and RSP_3249 and RSP_3250 and RSP_3251) or (RSP_3255 and RSP_3257 and RSP_3258 and RSP_3252) or (RSP_0704 and RSP_0703 and RSP_0702 and RSP_0701) or (RSP_3231 and RSP_3232 and RSP_3235 and RSP_3236) or (RSP_3231 and RSP_3232 and RSP_3235 and RSP_3235) or (RSP_2702 and RSP_2700 and RSP_2701 and RSP_2703)

182. ABC Ala-His transporter
   ATP [cytosol] + H2O [cytosol] + Ala-His [periplasm] → ADP [cytosol] + H [cytosol] + Orthophosphate [cytosol] + Ala-His [cytosol]
   Genes: (RSP_0804 and RSP_0805 and RSP_0806 and RSP_0807) or (RSP_0803 and RSP_0805 and RSP_0806 and RSP_0807) or (RSP_1451 and RSP_1452 and RSP_1453 and RSP_1454) or (RSP_3524 and RSP_3523 and RSP_3522 and RSP_3520) or (RSP_3525 and RSP_3523 and RSP_3522 and RSP_3520) or (RSP_3248 and RSP_3249 and RSP_3250 and RSP_3251) or (RSP_3255 and RSP_3257 and RSP_3258 and RSP_3252) or (RSP_0704 and RSP_0703 and RSP_0702 and RSP_0701) or (RSP_3231 and RSP_3232 and RSP_3235 and RSP_3236) or (RSP_3231 and RSP_3232 and RSP_3235 and RSP_3235) or (RSP_2702 and RSP_2700 and RSP_2701 and RSP_2703)

183. ABC Ala-Glu transporter
   ATP [cytosol] + H2O [cytosol] + Ala-Glu [periplasm] → ADP [cytosol] + H [cytosol] + Orthophosphate [cytosol] + Ala-Glu [cytosol]
   Genes: (RSP_0804 and RSP_0805 and RSP_0806 and RSP_0807) or (RSP_0803 and RSP_0805 and RSP_0806 and RSP_0807) or (RSP_1451 and RSP_1452 and RSP_1453 and RSP_1454) or (RSP_3524 and RSP_3523 and RSP_3522 and RSP_3520) or (RSP_3525 and RSP_3523 and RSP_3522 and RSP_3520) or (RSP_3248 and RSP_3249 and RSP_3250 and RSP_3251) or (RSP_3255 and RSP_3257 and RSP_3258 and RSP_3252) or (RSP_0704 and RSP_0703 and RSP_0702 and RSP_0701) or (RSP_3231 and RSP_3232 and RSP_3235 and RSP_3236) or (RSP_3231 and RSP_3232 and RSP_3235 and RSP_3235) or (RSP_2702 and RSP_2700 and RSP_2701 and RSP_2703)

184. ABC Ala-Gln transporter
   ATP [cytosol] + H2O [cytosol] + Ala-Gln [periplasm] → ADP [cytosol] + H [cytosol] + Orthophosphate [cytosol] + Ala-Gln [cytosol]
   Genes: (RSP_0804 and RSP_0805 and RSP_0806 and RSP_0807) or (RSP_0803 and RSP_0805 and RSP_0806 and RSP_0807) or (RSP_1451 and RSP_1452 and RSP_1453 and RSP_1454) or (RSP_3524 and RSP_3523 and RSP_3522 and RSP_3520) or (RSP_3525 and RSP_3523 and RSP_3522 and RSP_3520) or (RSP_3248 and RSP_3249 and RSP_3250 and RSP_3251) or (RSP_3255 and RSP_3257 and RSP_3258 and RSP_3252) or (RSP_0704 and RSP_0703 and RSP_0702 and RSP_0701) or (RSP_3231 and RSP_3232 and RSP_3235 and RSP_3236) or (RSP_3231 and RSP_3232 and RSP_3235 and RSP_3235) or (RSP_2702 and RSP_2700 and RSP_2701 and RSP_2703)

185. ABC Ala-Asp transporter
   ATP [cytosol] + H2O [cytosol] + Ala-Asp [periplasm] → ADP [cytosol] + H [cytosol] + Orthophosphate [cytosol] + Ala-Asp [cytosol]
   Genes: (RSP_0804 and RSP_0805 and RSP_0806 and RSP_0807) or (RSP_0803 and RSP_0805 and RSP_0806 and RSP_0807) or (RSP_1451 and RSP_1452 and RSP_1453 and RSP_1454) or (RSP_3524 and RSP_3523 and RSP_3522 and RSP_3520) or (RSP_3525 and RSP_3523 and RSP_3522 and RSP_3520) or (RSP_3248 and RSP_3249 and RSP_3250 and RSP_3251) or (RSP_3255 and RSP_3257 and RSP_3258 and RSP_3252) or (RSP_0704 and RSP_0703 and RSP_0702 and RSP_0701) or (RSP_3231 and RSP_3232 and RSP_3235 and RSP_3236) or (RSP_3231 and RSP_3232 and RSP_3235 and RSP_3235) or (RSP_2702 and RSP_2700 and RSP_2701 and RSP_2703)

186. ABC D-lactamide transporter
   ATP [cytosol] + H2O [cytosol] + D-lactamide [periplasm] → ADP [cytosol] + H [cytosol] + Orthophosphate [cytosol] + D-lactamide [cytosol]
   Genes: ?

187. ABC L-lactamide transporter
   ATP [cytosol] + H2O [cytosol] + L-lactamide [periplasm] → ADP [cytosol] + H [cytosol] + Orthophosphate [cytosol] + L-lactamide [cytosol]
   Genes: ?

188. Allantoin transport via proton symport
   Allantoin [periplasm] + Sodium [periplasm] ⇌ Allantoin [cytosol] + Sodium [cytosol]
   Genes: RSP_3174

189. Histamine transport via proton symport
   Histamine [periplasm] + H [periplasm] ⇌ Histamine [cytosol] + H [cytosol]
   Genes: ?

190. D-Serine ABC transporter
   ATP [cytosol] + H2O [cytosol] + D-Serine [periplasm] → ADP [cytosol] + H [cytosol] + Orthophosphate [cytosol] + D-Serine [cytosol]
   Genes: RSP_1442 and RSP_1443 and RSP_1444 and RSP_1445

191. D-Lysine transport via proton symport
   D-Lysine [periplasm] + H [periplasm] ⇌ D-Lysine [cytosol] + H [cytosol]
   Genes: ?

192. D-Asparagine transport via proton symport
   D-Asparagine [periplasm] + H [periplasm] ⇌ D-Asparagine [cytosol] + H [cytosol]
   Genes: ?

193. Triphosphate transport via proton symport
   Triphosphate [periplasm] + H [periplasm] ⇌ Triphosphate [cytosol] + H [cytosol]
   Genes: ?

194. Diphosphate transport via proton symport
   Diphosphate [periplasm] + H [periplasm] ⇌ Diphosphate [cytosol] + H [cytosol]
   Genes: ?

195. Carbamoyl phosphate transport via proton symport
   Carbamoyl phosphate [periplasm] + H [periplasm] ⇌ Carbamoylphosphate [cytosol] + H [cytosol]
   Genes: ?

196. 2-Phospho-D-glycerate transport via proton symport
   2-Phospho-D-glycerate [periplasm] + H [periplasm] ⇌ 2-Phospho-D-glycerate [cytosol] + H [cytosol]
   Genes: ?

197. GMP transport via proton symport
   GMP [periplasm] + H [periplasm] ⇌ GMP [cytosol] + H [cytosol]
   Genes: ?

198. Phosphoenolpyruvate transport via proton symport
   Phosphoenolpyruvate [periplasm] + H [periplasm] ⇌ Phosphoenolpyruvate [cytosol] + H [cytosol]
   Genes: ?

199. mannose transport via PEP:Pyr PTS
   Phosphoenolpyruvate [cytosol] + D-Mannose [periplasm] → Pyruvate [cytosol] + D-Mannose6-phosphate [cytosol]
   Genes: RSP_1685

200. D-Mannose 6-phosphate transport via proton symport
   D-Mannose 6-phosphate [periplasm] + H [periplasm] ⇌ D-Mannose6-phosphate [cytosol] + H [cytosol]
   Genes: ?

201. D-Glucose 6-phosphate transport via proton symport
   D-Glucose 6-phosphate [periplasm] + H [periplasm] ⇌ D-Glucose6-phosphate [cytosol] + H [cytosol]
   Genes: ?

202. D-Glucosamine 6-phosphate transport via proton symport
   D-Glucosamine 6-phosphate [periplasm] + H [periplasm] ⇌ D-Glucosamine6-phosphate [cytosol] + H [cytosol]
   Genes: ?

203. CMP transport via proton symport
   CMP [periplasm] + H [periplasm] ⇌ CMP [cytosol] + H [cytosol]
   Genes: ?

204. O-Phospho-L-serine transport via proton symport
   O-Phospho-L-serine [periplasm] + H [periplasm] ⇌ O-Phospho-L-serine [cytosol] + H [cytosol]
   Genes: ?

205. UMP transport via proton symport
   UMP [periplasm] + H [periplasm] ⇌ UMP [cytosol] + H [cytosol]
   Genes: ?

206. dTMP transport via proton symport
   dTMP [periplasm] + H [periplasm] ⇌ dTMP [cytosol] + H [cytosol]
   Genes: ?

207. Trimetaphosphate transport via proton symport
   Trimetaphosphate [periplasm] + H [periplasm] ⇌ Trimetaphosphate [cytosol] + H [cytosol]
   Genes: ?

208. Glycerol 2-phosphate transport via proton symport
   Glycerol 2-phosphate [periplasm] + H [periplasm] ⇌ Glycerol 2-phosphate [cytosol] + H [cytosol]
   Genes: ?

209. 2-Phosphoglycolate transport via proton symport
   2-Phosphoglycolate [periplasm] + H [periplasm] ⇌ 2-Phosphoglycolate [cytosol] + H [cytosol]
   Genes: ?

210. 6-Phospho-D-gluconate transport via proton symport
   6-Phospho-D-gluconate [periplasm] + H [periplasm] ⇌ 6-Phospho-D-gluconate [cytosol] + H [cytosol]
   Genes: ?

211. 3',5'-Cyclic CMP transport via proton symport
   3',5'-Cyclic CMP [periplasm] + H [periplasm] ⇌ 3',5'-Cyclic CMP [cytosol] + H [cytosol]
   Genes: ?

212. L-Arginine phosphate transport via proton symport
   L-Arginine phosphate [periplasm] + H [periplasm] ⇌ L-Arginine phosphate [cytosol] + H [cytosol]
   Genes: ?

213. D-O-Phosphoserine transport via proton symport
   D-O-Phosphoserine [periplasm] + H [periplasm] ⇌ D-O-Phosphoserine [cytosol] + H [cytosol]
   Genes: ?

214. Phosphotyrosine transport via proton symport
   Phosphotyrosine [periplasm] + H [periplasm] ⇌ Phosphotyrosine [cytosol] + H [cytosol]
   Genes: ?

215. Phosphocreatine transport via proton symport
   Phosphocreatine [periplasm] + H [periplasm] ⇌ Phosphocreatine [cytosol] + H [cytosol]
   Genes: ?

216. Ethanolamine phosphate transport via proton symport
   Ethanolamine phosphate [periplasm] + H [periplasm] ⇌ Ethanolamine phosphate [cytosol] + H [cytosol]
   Genes: ?

217. Sulfur transport via proton symport
   Sulfur [periplasm] + H [periplasm] ⇌ Sulfur [cytosol] + H [cytosol]
   Genes: ?

218. D-Cysteine transport via proton symport
   D-Cysteine [periplasm] + H [periplasm] ⇌ D-Cysteine [cytosol] + H [cytosol]
   Genes: ?

219. Tetrathionate transport via proton symport
   Tetrathionate [periplasm] + H [periplasm] ⇌ Tetrathionate [cytosol] + H [cytosol]
   Genes: ?

220. 2-Deoxy-D-glucose 6-phosphate transport via proton symport
   2-Deoxy-D-glucose 6-phosphate [periplasm] + H [periplasm] ⇌ 2-Deoxy-D-glucose 6-phosphate [cytosol] + H [cytosol]
   Genes: ?

221. 2-Deoxy-D-glucose transport via proton symport
   2-Deoxy-D-glucose [periplasm] + H [periplasm] ⇌ 2-Deoxy-D-glucose [cytosol] + H [cytosol]
   Genes: ?

222. 3-Hydroxypropanoate transport via proton symport
   3-Hydroxypropanoate [periplasm] + H [periplasm] ⇌ 3-Hydroxypropanoate [cytosol] + H [cytosol]
   Genes: ?

223. Glycogen transport
   Glycogen [periplasm] + H [periplasm] ⇌ Glycogen [cytosol] + H [cytosol]
   Genes: ?

224. Creatine transport via proton symport
   Creatine [periplasm] + H [periplasm] ⇌ Creatine [cytosol] + H [cytosol]
   Genes: ?

225. Phosphonoacetate transport via proton symport
   Phosphonoacetate [periplasm] + H [periplasm] ⇌ Phosphonoacetate [cytosol] + H [cytosol]
   Genes: ?

226. L-Threonine O-3-phosphate transport via proton symport
   L-Threonine O-3-phosphate [periplasm] + H [periplasm] ⇌ L-Threonine O-3-phosphate [cytosol] + H [cytosol]
   Genes: ?

227. L-Cystathionine transport via proton symport
   L-Cystathionine [periplasm] + H [periplasm] ⇌ L-Cystathionine [cytosol] + H [cytosol]
   Genes: ?

228. D-Methionine ABC transporter
   ATP [cytosol] + H2O [cytosol] + D-Methionine [periplasm] → ADP [cytosol] + H [cytosol] + Orthophosphate [cytosol] + D-Methionine [cytosol]
   Genes: ?

229. Hypotaurine transport via proton symport
   Hypotaurine [periplasm] + H [periplasm] ⇌ Hypotaurine [cytosol] + H [cytosol]
   Genes: ?

230. D-Galactarate transport via proton symport
   D-Galactarate [periplasm] + H [periplasm] ⇌ D-Galactarate [cytosol] + H [cytosol]
   Genes: ?

231. Methyl D-lactate ABC transporter
   ATP [cytosol] + H2O [cytosol] + Methyl D-lactate [periplasm] → ADP [cytosol] + H [cytosol] + Orthophosphate [cytosol] + Methyl D-lactate [cytosol]
   Genes: RSP_0342 and RSP_0343 and RSP_0344 and RSP_0345